feruloyl-CoA hydratase/lyase
Rhea reaction RHEA:14517

Enzyme classification: EC 4.1.2.61, feruloyl-CoA hydratase/lyase
Equation: (E)-feruloyl-CoA + H2O = 3-hydroxy-3-(4-hydroxy-3-methoxyphenyl)propanoyl-CoA
Left side:
- (E)-feruloyl-CoA [trans-feruloyl-CoA(4−)]: CHEBI:87305; formula C31H40N7O19P3S, charge -4; SMILES COc1cc(/C=C/C(=O)SCCNC(=O)CCNC(=O)[C@H](O)C(C)(C)COP(=O)([O-])OP(=O)([O-])OC[C@H]2O[C@@H](n3cnc4c(N)ncnc43)[C@H](O)[C@@H]2OP(=O)([O-])[O-])ccc1O
- H2O [water]: CHEBI:15377; formula H2O, charge 0; SMILES O
Right side:
- 3-hydroxy-3-(4-hydroxy-3-methoxyphenyl)propanoyl-CoA [3-hydroxy-3-(4-hydroxy-3-methoxyphenyl)propanoyl-CoA(4−)]: CHEBI:58004; formula C31H42N7O20P3S, charge -4; SMILES COc1cc(C(O)CC(=O)SCCNC(=O)CCNC(=O)[C@H](O)C(C)(C)COP(=O)([O-])OP(=O)([O-])OC[C@H]2O[C@@H](n3cnc4c(N)ncnc43)[C@H](O)[C@@H]2OP(=O)([O-])[O-])ccc1O
Reaction SMILES (left to right): COC1=C(O)C=CC(/C=C/C(=O)SCCNC(=O)CCNC(=O)[C@H](O)C(C)(C)COP(=O)([O-])OP(=O)([O-])OC[C@H]2O[C@@H](N3C=NC4=C3N=CN=C4N)[C@H](O)[C@@H]2OP(=O)([O-])[O-])=C1.[H]O[H]>>COC1=CC(C(O)CC(=O)SCCNC(=O)CCNC(=O)[C@H](O)C(C)(C)COP(=O)([O-])OP(=O)([O-])OC[C@H]2O[C@@H](N3C=NC4=C3N=CN=C4N)[C@H](O)[C@@H]2OP(=O)([O-])[O-])=CC=C1O
Status: approved, chemically balanced.
Cross-references: MetaCyc 4.2.1.101-RXN; KEGG R05772
Comment: RHEA:14517 part of RHEA:62412

Enzymes curated in Swiss-Prot (1 proteins, 1 organisms):
- Pseudomonas fluorescens: Hydroxycinnamoyl-CoA hydratase-lyase (O69762; physiological direction left-to-right; experimental; PMID:10222033, PMID:9461612)

Literature: PMID:6870241, PMID:9461612
